ADL5747
Type: synthetic organic

Targets:
- δ receptor [OPRD1] (agonist, selective; pKi 8.6; human; PMID 19694468)
- κ receptor [OPRK1] (agonist; pKi 7.6; human; PMID 19694468)
- μ receptor [OPRM1] (agonist; pKi 7.7; human; PMID 19694468)